Dimethylallyl diphosphate biosynthesis in Dehalococcoides mccartyi (strain ATCC BAA-2266 / KCTC 15142 / 195) (Dehalococcoides ethenogenes (strain 195))

Class: Isoprenoid biosynthesis

Sub-pathway: dimethylallyl diphosphate from (2E)-4-hydroxy-3-methylbutenyl diphosphate
Step 1 of 1: 4-hydroxy-3-methylbut-2-enyl diphosphate reductase, gene ispH (DET1344), UniProt Q3Z6U4, EC 1.17.7.4
  isopentenyl diphosphate + 2 oxidized [2Fe-2S]-[ferredoxin] + H2O = (2E)-4-hydroxy-3-methylbut-2-enyl diphosphate + 2 reduced [2Fe-2S]-[ferredoxin] + 2 H(+) [RHEA:24488]
  dimethylallyl diphosphate + 2 oxidized [2Fe-2S]-[ferredoxin] + H2O = (2E)-4-hydroxy-3-methylbut-2-enyl diphosphate + 2 reduced [2Fe-2S]-[ferredoxin] + 2 H(+) [RHEA:24825]
  Cofactors: [4Fe-4S] cluster
  Function: Catalyzes the conversion of 1-hydroxy-2-methyl-2-(E)-butenyl 4-diphosphate (HMBPP) into a mixture of isopentenyl diphosphate (IPP) and dimethylallyl diphosphate (DMAPP). Acts in the terminal step of the DOXP/MEP pathway for isoprenoid precursor biosynthesis.
  Evidence for the pathway: by sequence model
